# ectoine hydro-lyase
KEGG reaction R06979

[Equation]
N(gamma)-Acetyldiaminobutyrate <=> H2O + Ectoine

[Compounds]
- H2O (C00001, H2O)
- Ectoine (C06231, C6H10N2O2)
- N(gamma)-Acetyldiaminobutyrate (C06442, C6H12N2O3)

[Substrate-product pairs]
- Ectoine / N(gamma)-Acetyldiaminobutyrate (RC01729)

[Pathways]
- Glycine, serine and threonine metabolism (map00260)
- Metabolic pathways (map01100)
- Microbial metabolism in diverse environments (map01120)

[Modules]
- Ectoine biosynthesis, aspartate => ectoine (M00033)

[Enzymes]
- ectoine synthase (EC 4.2.1.108)

[Orthologs]
- L-ectoine synthase (ectC, K06720)

[Comment]
- Ectoine biosynthesis reaction step3, EctC

[Cross-references]
- RHEA: 17284
